Ahctf1 (MGI:MGI:1915033)
Organism: Mus musculus
Type: Gene Ontology causal activity model

Other statements:
- Ahctf1 (located in cytoplasm) [PMID 11952839]
- Ahctf1 (located in nuclear matrix) [PMID 11952839]